dehydropreakuammicine esterase
Rhea reaction RHEA:80899

Enzyme classification: EC 3.1.1.123, dehydropreakuammicine esterase
Equation: 17-dehydropreakuammicine + H2O = norfluorocurarine + methanol + CO2
Left side:
- 17-dehydropreakuammicine [17-dehydropreakuammicine(1+)]: CHEBI:230469; formula C21H23N2O3, charge 1; SMILES C/C=C1/C[NH+]2CC[C@@]34C(=Nc5ccccc53)[C@@](C=O)(C(=O)OC)[C@H]1C[C@H]24
- H2O [water]: CHEBI:15377; formula H2O, charge 0; SMILES O
Right side:
- norfluorocurarine: CHEBI:231650; formula C19H21N2O, charge 1; SMILES C/C=C1/C[NH+]2CC[C@]34C(=C(C=O)[C@H]1C[C@H]23)Nc1ccccc14
- methanol: CHEBI:17790; formula CH4O, charge 0; SMILES CO
- CO2 [carbon dioxide]: CHEBI:16526; formula CO2, charge 0; SMILES O=C=O
Reaction SMILES (left to right): [H][C@@]12C[C@@H]3[NH+](CC[C@@]34C3=C(C=CC=C3)/N=C\4[C@@]1(C=O)C(=O)OC)C/C2=C/C.[H]O[H]>>[H][C@@]12C[C@@H]3[NH+](CC[C@@]34C3=CC=CC=C3N/C4=C/1C=O)C/C2=C/C.CO.O=C=O
Status: approved, chemically balanced.
Cross-references: MetaCyc RXN-22114; KEGG R13330

Enzymes curated in Swiss-Prot (4 proteins, 2 organisms):
- Strychnos nux-vomica (Poison nut) (Strychnine tree): NS1, Norfluorocurarine synthase 1 (P0DO80; physiological direction left-to-right; experimental; PMID:35794473); NS2, Norfluorocurarine synthase 2 (P0DO81; physiological direction left-to-right; experimental; PMID:35794473)
- Strychnos sp: NS1, Norfluorocurarine synthase 1 (P0DO89; physiological direction left-to-right; experimental; PMID:35794473); NS2, Norfluorocurarine synthase 2 (P0DO90; physiological direction left-to-right; experimental; PMID:35794473)

Literature: PMID:35794473
